avp (ZFIN:ZDB-GENE-030407-2)
Organism: Danio rerio
Type: Gene Ontology causal activity model

Other statements:
- avp (located in axon hillock) [direct assay: PMID 18330923]
- avp (located in neuronal cell body) [direct assay: PMID 18330923]